Possible Homo sapiens genes, matched automatically to the figure's text: NOTUM, WIF1, LRP6, LRP5, APC, GSK3B, CTNNB1

Caption: The classical Wnt/β-catenin signaling pathway in cardiac regeneration. After binding of Wnt ligands to their membrane receptors Frizzled and LRP5/6, Dvl inhibits the degradation of the disruption complex and stabilizes β-catenin in the cytoplasm. The increased β-catenin in the nucleus binds to TCF/LEF and regulates the transcription of target genes. In addition, the activation of IGF signaling during this process promotes the stabilization of β-catenin by affecting PI3K/AKT to inhibit the expression of GSK-3β
Paper: Targeting cardiomyocyte proliferation as a key approach of promoting heart repair after injury. Shuainan Li, et al. Mol Biomed. 2021 Dec;2:34. PMC8607366, F3
Pathway figure: Targeting cardiomyocyte proliferation as a key approach of promoting heart repair after injury
